Relations of Homo sapiens LINC01242 in Comparative Toxicogenomics Database, through Pathway Commons

LINC01242 is affected by formaldehyde [PMID 27905399].